MNXR187731: reaction in the MetaNetX namespace

Reaction: (2R)-2-hydroxy-2-(indol-3-yl)acetate (MNXM1364439) + Acceptor (MNXM8975) + H2O (WATER) = a reduced two electron carrier (MNXM36) + (indol-3-yl)acetate (MNXM383) + O2 (MNXM735438)
Not balanced or not checked.
Compounds:
- (2R)-2-hydroxy-2-(indol-3-yl)acetate (MNXM1364439; metacycM:INDOLE-3-GLYCOLATE), C10H8NO3, charge -1, SMILES O=C([O-])[C@H](O)C1=CNC2=C1C=CC=C2
- Acceptor (MNXM8975; keggC:C00028)
- H2O (WATER; mnx:WATER), H2O, charge 0, SMILES [H]O[H]
- a reduced two electron carrier (MNXM36; metacycM:Donor-H2), H4*, charge 0, SMILES [H][*]([H])([H])[H]
- (indol-3-yl)acetate (MNXM383; chebi:30854), C10H8NO2, charge -1, SMILES O=C([O-])CC1=CNC2=C1C=CC=C2
- O2 (MNXM735438; chebi:15379), O2, charge 0, SMILES O=O

The same reaction in each source database:
- ModelSEED rxn47947: O2 + Indoleacetate + Donor-H2 = H2O + Acceptor + indole-3-glycolate
